Pathway figure: Main genetic and signaling pathway alterations in UMs and CMs
Paper: Focus on cutaneous and uveal melanoma specificities. Charlotte Pandiani, et al. Genes Dev. 2017 Apr 15;31(8):724-743. PMC5435887, Figure 1
Possible Homo sapiens genes, matched automatically to the figure's text: KIT, NF1, GNAQ, RASA2, NRAS, PLCB4, TRIO, ARF6, PTEN, RHO, RAC1, PREX2, BRAF, MARCKS, MTOR, BAP1

Caption: Main genetic and signaling pathway alterations in UMs and CMs. Signaling modules implicated in CMs (blue box), UMs (orange boxes), and both lesions (gray box). Gain-of-function (red) and loss-of-function (green) mutations are indicated as well as genes mutated in both UM and CM (yellow star). In CM, growth factor binding to receptor tyrosine kinase or mutations trigger the activation of the RAS (Rous sarcoma)–BRAF–MEK–ERK (extracellular regulated kinase) and/or PI3K–AKT (protein kinase B)–mTOR signaling cascades. In UM, ligand binding to G-protein-coupled receptors (GPCRs), among which is CYSLTR2 (cysteinyl leukotriene receptor 2), enables GNAQ/11 [guanine nucleotide-binding protein G(q) subunit α/guanine nucleotide-binding protein subunit α-11] to signal to downstream effectors such as ARF6 (ADP-ribosylation factor 6), TRIO, and PLCβ (phospholipase C β) and triggers activation of multiple signaling pathways. These pathways include the TRIO–RHO–RAC (Ras-related C3 botulinum toxin)–YAP (yes-associated protein) cascade, which is involved in actin cytoskeleton reorganization and PKC (protein kinase C)–ERK, which controls cell proliferation. Moreover, BAP1, which is lost in a large proportion of UM, controls DNA integrity, proliferation, and survival of melanoma cells, the dysregulation of which is involved in transformation. Note that GNAQ/11 and BAP1 are also affected to a lesser extent in CMs.
